The connection between glutamine and tricarboxylic acid cycle: glutamine is metabolized to glutamate and next to Alpha-ketoglutarate
Key Roles of Glutamine Pathways in Reprogramming the Cancer Metabolism. Krzysztof Piotr Michalak, et al. Oxid Med Cell Longev. 2015;2015:964321. PMC4637129, F1

The connection between glutamine and tricarboxylic acid cycle: glutamine is metabolized to glutamate and next to α-ketoglutarate. Quick energy pathway from glutamine is open if glutamate dehydrogenase is activated by the low ATP and high ADP levels (as in majority of cancers). In the opposite, ATP and NAD(P)H2 are necessary for the synthesis of glutamine which takes place especially in muscles. Reactions 20, 21, and 22 are the source of ammonia and ammonia induced autophagy. (Indices at enzyme abbreviations point to reaction numbers in Figures and .)
